Regulon: SO0072 regulon
Organism: Shewanella pealeana ATCC 700345
Source: RegPrecise 3
Regulator type: Transcription factor
Regulation mode: repressor
Size: 7 genes in 2 operons
Method: comparative genomics reconstruction; positions are relative to the first gene's start codon
Biological process: Hypothetical ABC transporter
Regulator family: GntR/Others
Regulator locus tag: Spea_4189
Regulog: SO0072 - Shewanellaceae

Regulated operons:
- SO0072-SO0073-SO0074. Site: TGTATCAATGTATTAATACA at -34 (score 7.1). Genes: SO0072 (Spea_4189): Transcriptional regulator, GntR family, YtrA subfamily; SO0073 (Spea_4188): ABC transporter, ATP-binding protein; SO0074 (Spea_4187): ABC transporter permease protein.
- PF00561-COG4555-COG1668-SO0068. Site: TGTATTAATACATTGATACA at -76 (score 7.1). Genes: PF00561 (Spea_4190): Hydrolase, alpha/beta hydrolase fold family; COG4555 (Spea_4191): Putative ABC-type Na+ transport system, ATPase component; COG1668 (Spea_4192): Predicted ABC-type Na+ efflux pump, permease component; SO0068 (Spea_4193): hypothetical protein.
